MNXR186537: reaction in the MetaNetX namespace

Reaction: 12-ethyl-8-isobutylbacteriochlorophyllide d (MNXM1100397) + (2E,6E)-farnesyl diphosphate (MNXM1363833) + H(+) (MNXM1) = 12-ethyl-8-isobutylbacteriochlorophyll d (MNXM1100649) + diphosphate (MNXM11)
Mass and charge balanced.
Compounds:
- 12-ethyl-8-isobutylbacteriochlorophyllide d (MNXM1100397; seedM:cpd31509), C36H40MgN4O4, charge -1, SMILES CCC1=C2C=C3C(CC(C)C)=C(C)C4=CC5=C([C@@H](C)O)C(C)=C6C=C7[C@@H](C)[C@H](CCC(=O)[O-])C8=C9CC(=O)C1=C9N2[Mg](N65)(N78)~N43
- (2E,6E)-farnesyl diphosphate (MNXM1363833; chebi:175763), C15H25O7P2, charge -3, SMILES CC(C)=CCC/C(C)=C/CC/C(C)=C/COP(=O)([O-])OP(=O)([O-])[O-]
- H(+) (MNXM1; mnx:PROTON), H, charge 1, SMILES [H+]
- 12-ethyl-8-isobutylbacteriochlorophyll d (MNXM1100649; seedM:cpd33506), C51H65MgN4O4, charge 0, SMILES CCC1=C2C=C3C(CC(C)C)=C(C)C4=CC5=C(C(C)O)C(C)=C6C=C7[C@@H](C)[C@H](CCC(=O)OC/C=C(\C)CC/C=C(\C)CCC=C(C)C)C8=C9CC(=O)C1=C9N2[Mg](N65)(N78)~N43
- diphosphate (MNXM11; chebi:33019), HO7P2, charge -3, SMILES [H]OP(=O)([O-])OP(=O)([O-])[O-]

The same reaction in each source database:
- ModelSEED rxn45841: Farnesyldiphosphate + 12-ethyl-8-isobutylbacteriochlorophyllide d = PPi + 12-ethyl-8-isobutylbacteriochlorophyll d
